Caption: Arachidonic acid metabolites are critical mediators of host defense against Mtb. Candidate HDTs that affect this metabolic pathway are shown in shaded boxes at their site of action on the pathway. (A). In controlled TB disease, the arachidonic acid pathway yields balanced levels of TNF and Type I IFNs, which control infection. (B). In uncontrolled TB disease with elevated levels of LTA4, TNF, and Type I IFNs, eicosanoid signaling is out of balance and favors production of LTA4 at the expense of PGE2. (C). Restoration of equilibrium and control of disease may be achieved with zileuton, which block 5-LO. As a consequence LTA4 levels are reduced and, indirectly, PGE2 levels become elevated, which reduces Type I IFNs and TNF, and permits control of the bacteria. Other drugs such as aspirin or valdecoxib, which inhibit PGE2 production, may be useful when the eicosanoid pathway imbalance favors production of PGE2 at the expense of LTA4. Abbreviations: COX, cyclooxygenase; PGE2, prostaglandin E2; 15LO, 15-lipoxygenase; 5LO, 5-lipoxygenase; LXA4, lipoxin A4; LTA4, leukotriene A4.
Paper: New tricks for old dogs: countering antibiotic resistance in tuberculosis with host-directed therapeutics. Thomas R. Hawn, et al. Immunol Rev. ;264(1):344-362. PMC4571192, F4
Pathway figure: New tricks for old dogs: countering antibiotic resistance in tuberculosis with host-directed therapeutics
